RHEA:52952: lithocholate + UDP-alpha-D-glucuronate = lithocholoyl-24-O-(beta-D-glucuronate) + UDP

Participants:
- lithocholate: CHEBI:29744; formula C24H39O3, charge -1; SMILES C[C@H](CCC(=O)[O-])[C@H]1CC[C@H]2[C@@H]3CC[C@@H]4C[C@H](O)CC[C@]4(C)[C@H]3CC[C@]12C
- UDP-alpha-D-glucuronate [UDP-α-D-glucuronate(3−)]: CHEBI:58052; formula C15H19N2O18P2, charge -3; SMILES O=C([O-])[C@H]1O[C@H](OP(=O)([O-])OP(=O)([O-])OC[C@H]2O[C@@H](n3ccc(=O)[nH]c3=O)[C@H](O)[C@@H]2O)[C@H](O)[C@@H](O)[C@@H]1O
- lithocholoyl-24-O-(beta-D-glucuronate) [lithocholic acid 24-O-(β-D-glucuronide)(1−)]: CHEBI:136902; formula C30H47O9, charge -1; SMILES C[C@H](CCC(=O)O[C@@H]1O[C@H](C(=O)[O-])[C@@H](O)[C@H](O)[C@H]1O)[C@H]1CC[C@H]2[C@@H]3CC[C@@H]4C[C@H](O)CC[C@]4(C)[C@H]3CC[C@]12C
- UDP [UDP(3−)]: CHEBI:58223; formula C9H11N2O12P2, charge -3; SMILES O=c1ccn([C@@H]2O[C@H](COP(=O)([O-])OP(=O)([O-])[O-])[C@@H](O)[C@H]2O)c(=O)[nH]1
Reaction SMILES (left to right): [H][C@]12CC[C@]3([H])[C@]([H])(CC[C@@]4(C)[C@@]3([H])CC[C@]4([H])[C@H](C)CCC(=O)[O-])[C@@]1(C)CC[C@@H](O)C2.O=C1C=CN([C@@H]2O[C@H](COP(=O)([O-])OP(=O)([O-])O[C@H]3O[C@H](C(=O)[O-])[C@@H](O)[C@H](O)[C@H]3O)[C@@H](O)[C@H]2O)C(=O)N1>>[H][C@]12CC[C@]3([H])[C@]([H])(CC[C@@]4(C)[C@@]3([H])CC[C@]4([H])[C@H](C)CCC(=O)O[C@@H]3O[C@H](C(=O)[O-])[C@@H](O)[C@H](O)[C@H]3O)[C@@]1(C)CC[C@@H](O)C2.O=C1C=CN([C@@H]2O[C@H](COP(=O)([O-])OP(=O)([O-])[O-])[C@@H](O)[C@H]2O)C(=O)N1
Status: approved, chemically balanced.
Gene Ontology function: GO:0015020 glucuronosyltransferase activity
Specific form of: alcohol glucuronate acceptor + UDP-alpha-D-glucuronate = a beta-D-glucuronoside + UDP + H(+) (RHEA:63692)

Enzymes curated in Swiss-Prot (7 proteins, 3 organisms):
- Homo sapiens (Human): UGT2A1, UDP-glucuronosyltransferase 2A1 (P0DTE4; physiological direction left-to-right; experimental; PMID:23756265); UGT2A2, UDP-glucuronosyltransferase 2A2 (P0DTE5; physiological direction left-to-right; experimental; PMID:23756265); UGT1A3, UDP-glucuronosyltransferase 1A3 (P35503; physiological direction left-to-right; experimental; PMID:23756265)
- Mus musculus (Mouse): Ugt2a2, UDP-glucuronosyltransferase 2A2 (Q6PDD0; physiological direction left-to-right; by similarity); Ugt2a1, UDP-glucuronosyltransferase 2A1 (Q80X89; physiological direction left-to-right; by similarity)
- Rattus norvegicus (Rat): Ugt2a1, UDP-glucuronosyltransferase 2A1 (P36510; physiological direction left-to-right; by similarity); Ugt1a3, UDP-glucuronosyltransferase 1A3 (Q64637; physiological direction left-to-right; by similarity)

Literature: PMID:23756265
